Automatic matches of the figure's words to Homo sapiens gene names (unchecked): PDK2, PI3, MTOR, PDK1

Caption: Signaling pathway downstream of PI3K affect cell death and cell survival. Activation of growth factor receptor protein tyrosine kinases results in autophosphorylation on tyrosine residues and transphosphorylation of adaptor proteins such as IRS. PI3K can also be stimulated by integrin-dependent cell adhesion and by G-protein coupled receptors (not shown). PI3K is brought to the membrane and activated by directly binding to phosphotyrosine residues of growth factor receptors or adapters. The lipid products of PI3K, PI-3,4-P2, or PI-3,4,5-P3, recruit a subset of signaling proteins with pleckstrin homology (PH) domains to the membrane where they are activated. The proteins include protein serine-threonine kinases, protein tyrosine kinases, exchange factors, and adaptor proteins (downstream effectors). Ultimately these proteins initiate complex sets of events that control protein synthesis, actin polymerization, cell survival, and cell entry. PI3K, phosphoinositide 3-kinase; IRS, insulin receptor substrate; PH, pleckstrin homology.
Paper: Phosphoinositide 3-kinase signaling in the vertebrate retina. Raju V. S. Rajala. J Lipid Res. 2010 Jan;51(1):4-22. PMC2789784, F2
Pathway figure: Signaling pathway downstream of PI3K affect cell death and cell survival
